DDX4 (DEAD (Asp-Glu-Ala-Asp) box polypeptide 4)
Signalling relations curated in SPIKE. Organism: Homo sapiens.

Interacts with: FDPS (IP) [PMID 16713569]; PIWIL2 (IP) [PMID 14736746]